# Formation of 2'-nucleotide products from 2',3'-cyclic substrates: reactions of human microbiome metabolites

Source: MiMeDB, the Microbial Metabolites Database

## Reactions (main precursor => main product)
Water => Glycerol 3-phosphate; enzyme: Glycerophosphodiester phosphodiesterase, periplasmic; found in 1 microbe, among them Escherichia coli; source PathBank
sn-glycero-3-phosphocholine => Benzyl alcohol; enzyme: Glycerophosphodiester phosphodiesterase, periplasmic; found in 1 microbe; source PathBank
sn-glycero-3-phosphoethanolamine => Benzyl alcohol; enzyme: Glycerophosphodiester phosphodiesterase, periplasmic; found in 1 microbe, among them Escherichia coli; source PathBank
Glycerophosphoglycerol => Benzyl alcohol; enzyme: Glycerophosphodiester phosphodiesterase, periplasmic; found in 1 microbe, among them Escherichia coli; source PathBank
glycerophosphoserine => Benzyl alcohol; enzyme: Glycerophosphodiester phosphodiesterase, periplasmic; found in 1 microbe, among them Escherichia coli; source PathBank
alpha-D-Ribose 1,2-cyclic phosphate 5-phosphate => Ribose 1,5-bisphosphate; enzyme: Phosphoribosyl 1,2-cyclic phosphate phosphodiesterase; found in 1 microbe, among them Escherichia coli; source PathBank
Glycerophosphocholine => Choline; enzyme: Glycerophosphocholine phosphodiesterase GDE1; found in 1 microbe, among them Saccharomyces cerevisiae; source PathBank
Inositol 1,4,5-trisphosphate => (+/-)-Glycerol 1,2-diacetate; enzyme: 1-phosphatidylinositol 4,5-bisphosphate phosphodiesterase 1; found in 1 microbe, among them Saccharomyces cerevisiae; source PathBank
Guanosine 2',3'-cyclic phosphate => Guanosine 2'-phosphate; enzyme: 2',3'-cyclic-nucleotide 3'-phosphodiesterase; found in 9 microbes; source RHEA
Cytidine 2',3'-cyclic phosphate => Cytidine 2'-monophosphate; enzyme: 2',3'-cyclic-nucleotide 3'-phosphodiesterase; found in 9 microbes, among them Saccharomyces cerevisiae, Parastagonospora nodorum, Candida albicans, Debaryomyces hansenii, Yarrowia lipolytica, Kluyveromyces lactis, Candida glabrata, Eremothecium gossypii, Neurospora crassa; source RHEA
Adenosine 2',3'-cyclic phosphate => Adenosine 2'-phosphate; enzyme: 2',3'-cyclic-nucleotide 3'-phosphodiesterase; found in 9 microbes, among them Saccharomyces cerevisiae, Parastagonospora nodorum, Candida albicans, Debaryomyces hansenii, Yarrowia lipolytica, Kluyveromyces lactis, Candida glabrata, Eremothecium gossypii, Neurospora crassa; source RHEA
Uridine 2',3'-cyclic monophosphate => Uridine 2'-monophosphate; enzyme: 2',3'-cyclic-nucleotide 3'-phosphodiesterase; found in 9 microbes, among them Saccharomyces cerevisiae, Parastagonospora nodorum, Candida albicans, Debaryomyces hansenii, Yarrowia lipolytica, Kluyveromyces lactis, Candida glabrata, Eremothecium gossypii, Neurospora crassa; source RHEA
Cyclic AMP => Adenosine monophosphate; enzyme: 3',5'-cyclic-nucleotide phosphodiesterase; found in 9 microbes, among them Helicobacter pylori, Mycobacterium tuberculosis, Aliivibrio fischeri, Nostoc sp. PCC 7120, Yersinia pestis, Saccharomyces cerevisiae, Candida albicans, Schizosaccharomyces pombe; source RHEA
Cyclic GMP => Guanosine monophosphate; enzyme: 3',5'-cyclic-nucleotide phosphodiesterase; found in 9 microbes, among them Helicobacter pylori, Mycobacterium tuberculosis, Aliivibrio fischeri, Nostoc sp. PCC 7120, Yersinia pestis, Saccharomyces cerevisiae, Candida albicans, Schizosaccharomyces pombe; source RHEA
Uridine 3',5'-cyclic monophosphate => Uridine 5'-monophosphate; enzyme: 3',5'-cyclic-nucleotide phosphodiesterase; found in 9 microbes, among them Helicobacter pylori, Mycobacterium tuberculosis, Aliivibrio fischeri, Nostoc sp. PCC 7120, Yersinia pestis, Saccharomyces cerevisiae, Candida albicans, Schizosaccharomyces pombe; source RHEA
Cytidine 3',5'-cyclic monophosphate => Cytidine monophosphate; enzyme: 3',5'-cyclic-nucleotide phosphodiesterase; found in 9 microbes, among them Helicobacter pylori, Mycobacterium tuberculosis, Aliivibrio fischeri, Nostoc sp. PCC 7120, Yersinia pestis, Saccharomyces cerevisiae, Candida albicans, Schizosaccharomyces pombe; source RHEA